A compound

[Properties]
* Formula: C8H11NO
* Exact mass: 137.0841
* Mol weight: 137.18

Name of this compound: meta-Cresidine
KEGG compound C19376
Also called: m-Cresidine; 4-Methoxy-2-methyl-benzenamine

[Cross-references]
* CAS: 102-50-1
* PubChem: 124490048
* ChEBI: 82430
